Regulator: CDKN2A
Type: protein
Organism: Homo sapiens
Identifier: P42771
Protein name: Cyclin-dependent kinase inhibitor 2A

Targets:
CDKN2A down-regulates Immortality (phenotype) (indirect). PMID 10648628
CDKN2A down-regulates Proliferation (phenotype) (indirect). PMID 7972006
CDKN2A down-regulates CDK2 by binding. PMID 10022885
CDKN2A down-regulates CDK4 by binding; target in CyclinD/CDK4. PMID 16161044, PMID 8891723
CDKN2A down-regulates CDK6 by binding. PMID 16161044, PMID 8891723
CDKN2A down-regulates the activity of CyclinD/CDK4 (complex) by binding. PMID 8891723, PMID 11154267
CDKN2A down-regulates CyclinD1/CDK6 (complex) by binding. PMID 8891723